l-Menthone (cpd00627) in ModelSEED biochemistry

formula C10H18O, charge 0, mass 154.0; SMILES CC(C)[C@@H]1CC[C@@H](C)CC1=O; InChIKey NFLGAXVYCFJBMK-BDAKNGLRSA-N

Synonyms: (-)-(1R,4S)-menthone; (-)-Menthone; (-)-menthone; (1R,4S)-menthone; (1R,4S)-p-menthan-3-one; (2S,5R)-2-isopropyl-5-methylcyclohexanone; (2S,5R)-5-methyl-2-(1-methylethyl)cyclohexanone; (2S,5R)-5-methyl-2-(propan-2-yl)cyclohexanone

KEGG C00843; MetaCyc CPD-1909; ChEBI 15410

Formed in:
- NADP + L-Menthol <=> NADPH + H+ + l-Menthone (rxn01566, EC 1.1.1.207)
- NADP + (+)-Neomenthol <=> NADPH + H+ + l-Menthone (rxn01850, EC 1.1.1.208)
- NADPH + H+ + Pulegone <=> NADP + l-Menthone (rxn39715)
Consumed in:
- l-Menthone => 2 H+ + Pulegone (rxn04281, EC 1.3.1.81)
- NADPH + O2 + H+ + l-Menthone => H2O + NADP + Mentholactone (rxn13988, EC 1.14.13.105)